A human disease entry

Genes:
* (GLUT1DS1/2) SLC2A1 (solute carrier family 2 member 1)

Pathways:
* Bile secretion (hsa04976)
* Insulin secretion (hsa04911)
* Glucagon signaling pathway (hsa04922)
* Adipocytokine signaling pathway (hsa04920)
* Thyroid hormone signaling pathway (hsa04919)

Networks:
* Efferocytosis (nt06535)

Name of this disease: GLUT1 deficiency syndrome
KEGG disease H00836
Category: Nervous system disease

GLUT1 deficiency syndrome (GLUT1DS) is an autosomal dominant or recessive inborn error of glucose transport across the blood-brain barrier. The majority of patients carry mutations in the SLC2A1 gene encoding the GLUT1 transporter. Defects in the GLUT1 result in low cerebrospinal fluid (CSF) glucose levels termed hypoglycorrhachia. Affected individuals present with mental retardation and learning disabilities; also common are ataxia, dystonia, seizures, and acquired microcephaly.

Subgroups:
* Glucose transport defect of the blood-brain barrier (GLUT1DS1)
* Paroxysmal exercise-induced dyskinesia with or without epilepsy and/or hemolytic anemia (GLUT1DS2)

Classification:
* Human diseases in ICD-11 classification > 05 Endocrine, nutritional or metabolic diseases > Metabolic disorders > Disorders of metabolite absorption or transport > 5C61  Disorders of carbohydrate absorption or transport
* Human diseases in ICD-11 classification > 08 Diseases of the nervous system > Epilepsy or seizures > 8A61  Genetic or presumed genetic syndromes primarily expressed as epilepsy
* Pathway-based classification of diseases > Cellular process > nt06535  Efferocytosis

Cross-references:
* ICD-11: 5C61.5 8A61.4Y
* MeSH: C536830 C564288
* OMIM: 606777 612126

References:
* Kayser MA. Inherited metabolic diseases in neurodevelopmental and neurobehavioral disorders. Semin Pediatr Neurol 15:127-31 (2008) PMID:18708003 [description, gene]
* Verrotti A et al. Glut1 deficiency: when to suspect and how to diagnose? Eur J Paediatr Neurol 16:3-9 (2012) PMID:21962875 [description, gene]
* Klepper J. GLUT1 deficiency syndrome in clinical practice. Epilepsy Res 100:272-7 (2012) PMID:21382692 [GLUT1DS1/2]
* Mullen SA et al. Absence epilepsies with widely variable onset are a key feature of familial GLUT1 deficiency. Neurology 75:432-40 (2010) PMID:20574033 [GLUT1DS2]
